IFNG (interferon, gamma)
Signalling relations curated in SPIKE. Organism: Homo sapiens.

Downstream: IFNG activates (+) IFNR - Type II by physical interaction, acting on IFNGR1 [Decker 2005, PMID 16110316]
Interacts with: IFNGR1 (Y2H) [PMID 17145710]